References for Artificial Transmembrane Signal Transduction for Liposomal Cargo Release (ATST-LCR) Family (TC 1.D.335)

Langton, M.J., L.M. Scriven, N.H. Williams, and C.A. Hunter. (2017). Triggered Release from Lipid Bilayer Vesicles by an Artificial Transmembrane Signal Transduction System. J. Am. Chem. Soc. 139: 15768-15773.